# beta-D-galactosyl-(1->3)-N-acetyl-beta-D-galactosaminyl-(1->4)-(SO3)-3-beta-D-galactosyl-(1->4)-beta-D-glucosyl-(11')-ceramide(1-)

SwissLipids class SLM:000782032.
Parent class: Ganglioside
Formula: C30H49N2O26SR2
SMILES: O[C@H]1[C@H](O[C@@H](O[C@@H]2[C@H]([C@H](O[C@@H]3[C@H](OS(=O)(=O)[O-])[C@H]([C@H](O[C@@H]4[C@H](O[C@@H](OC[C@@H]([C@@H](*)O)NC(=O)*)[C@@H]([C@H]4O)O)CO)O[C@@H]3CO)O)O[C@H](CO)[C@@H]2O)NC(C)=O)[C@@H]([C@H]1O)O)CO
ChEBI: CHEBI:142153
Subclasses: Ganglioside SM1a(d18:1(4E)); Ganglioside SM1a(d18:0); Ganglioside SM1a(t18:0); Ganglioside SM1a(d20:0); Ganglioside SM1a(d20:1(4E))